SNORA62 (Homo sapiens): relations recorded in Comparative Toxicogenomics Database

SNORA62 is affected by N-methyl-N'-nitro-N-nitrosoguanidine [PMID 12773770]; butanal [PMID 26079696]; propanal [PMID 26079696]; sunitinib [PMID 31533062].